MNXR203848: reaction in the MetaNetX namespace

Reaction: hexadecanoate (MNXM108) + H(+) (MNXM1) + N-acetylcysteamine (MNXM63546) = S-hexadecanoyl-N-acetylcysteamine (MNXM1412868) + H2O (WATER)
Mass and charge balanced.

The same reaction in each source database:
- Rhea 84099: S-hexadecanoyl-N-acetylcysteamine + H2O = N-acetylcysteamine + hexadecanoate + H(+)
